SAM regulon
Deinococcus geothermalis DSM 11300, RegPrecise 3

Biological process: Methionine biosynthesis
Effector: S-adenosylmethionine
Regulator family: RF00162
Regulog: SAM - Deinococcus-Thermus
Regulator type: RNA regulatory element
Size: 4 genes in 2 operons
Method: comparative genomics reconstruction; positions are relative to the first gene's start codon

Regulated operons:
- metY-metX. Element: GACCTCATCCAGAGC... at -243 (score 51.1). Genes: metY (Dgeo_0518): O-acetylhomoserine sulfhydrylase (EC 2.5.1.49) / O-succinylhomoserine sulfhydrylase (EC 2.5.1.48); metX (Dgeo_0517): Homoserine O-acetyltransferase (EC 2.3.1.31).
- metH-metF. Element: GGTCATCCTGAGCGC... at -214 (score 21.6). Genes: metH (Dgeo_1336): 5-methyltetrahydrofolate--homocysteine methyltransferase (EC 2.1.1.13); metF (Dgeo_1337): 5,10-methylenetetrahydrofolate reductase-related protein.
